Transport systems of one family in the Transporter Classification Database (Holins).

Putative type II holin
Example: Putative type II holin of Burkholderia phage BcepMigI [β-Proteobacteria]
Protein: I6XGG0 - Holin - Burkholderia phage BcepMigl - 1 TMS

Hypothetical protein
Example: HP of Polaromonas naphthalenivorans [β-Proteobacteria]
Protein: A1VPH0 - Uncharacterized protein - Polaromonas naphthalenivorans (strain CJ2) - 1 TMS

Putative holin of 80 aas and 1 TMS
Example: Holin of Methylibium sp. T29-B
Protein: W7Wfe7 - Methylibium sp. T29-B

The entry described above is The Beta-Proteobacterial Holin (BP-Hol) Family (TC 1.E.50).